A biochemical reaction

Equation:
Genistin + H2O <=> Genistein + beta-D-Glucose

Compounds:
  H2O (C00001, H2O)
  beta-D-Glucose (C00221, C6H12O6)
  Genistein (C06563, C15H10O5)
  Genistin (C09126, C21H20O10)

Substrate-product pairs:
  Genistein / Genistin (RC00171)

Pathways:
  Degradation of flavonoids (map00946)

The reaction described above: genistein 7-O-beta-D-glucoside glucohydrolase
KEGG reaction R13052

Enzymes:
  beta-glucosidase (EC 3.2.1.21)

Orthologs:
  beta-glucosidase (bglX, K05349): Arabidopsis AT3G47000, AT3G47010, AT3G47040, AT5G04885, AT5G20940, AT5G20950; E. coli bglX
  beta-glucosidase (bglB, K05350): human GBA3; Arabidopsis BGLU45, BGLU46, BGLU43, BGLU44, BGLU47

References:
  Guadamuro L et al. Characterization of four beta-glucosidases acting on isoflavone-glycosides from Bifidobacterium pseudocatenulatum IPLA 36007. Food Res Int 100:522-528 (2017) PMID:28873716
